Regulon: Dnr regulon
Species: Ralstonia eutropha JMP134
Database: RegPrecise 3
Biological process: Denitrification
Effector: Nitric oxide
Regulator family: CRP
Regulator locus tag: Reut_B5062
Regulog: Dnr - Ralstonia
Regulator type: Transcription factor
Regulation mode: activator
Size: 10 genes in 1 operons
Method: comparative genomics reconstruction; positions are relative to the first gene's start codon

Regulated operons:
Operon Reut_B5010-Reut_B5011-Reut_B5012-Reut_B5013-Reut_B5014-Reut_B5015-Reut_B5016-Reut_B5017-Reut_B5018-Reut_B5019
  Site: CGTTGACAACAGTCAACC at -91 (score 5.2)
  Reut_B5010: Nitrite reductase NirS (Cytochrome cd1)
  Reut_B5011: cytochrome c, class I
  Reut_B5012: cytochrome c, nitrite reductase associated (NirC)
  Reut_B5013: heme d1 biosynthesis protein (NirF)
  Reut_B5014: heme d1 biosynthesis protein (NirD)
  Reut_B5015: heme d1 biosynthesis protein (NirG)
  Reut_B5016: heme d1 biosynthesis protein (NirH)
  Reut_B5017: heme d1 biosynthesis protein (NirJ)
  Reut_B5018: C-type cytochrome (NirN)
  Reut_B5019: Uroporphyrin-III C-methyltransferase
